MNXR163594: reaction in the MetaNetX namespace

Reaction: 12,18-didecarboxysiroheme (MNXM1100874) = Fe-coproporphyrin III (MNXM53152)
Not balanced or not checked.

The same reaction in each source database:
- KEGG R12001: 12,18-Didecarboxysiroheme <=> Fe-coproporphyrin III
